Curated chemical-gene interactions, Comparative Toxicogenomics Database
Organism: Homo sapiens

The compound results in increased activity of protein:
- CYP3A4, NR1I2 (PMID 12065438)

The compound results in increased expression of protein:
- CYP2B6 (PMID 14977870)

Interactions in context:
- the compound binds to and results in increased activity of NR1I2 protein (PMID 14977870)

Compound: dexamethasone 21-tributylacetate (MeSH C032201)
